MNXR193551: reaction in the MetaNetX namespace

Reaction: UDP + alpha-D-Gal-(1->3)-beta-D-Gal-(1->3)-alpha-D-GalNAc-diphospho-ditrans,octacis-undecaprenol + H(+) = UDP-alpha-D-galactose + beta-D-Gal-(1->3)-alpha-D-GalNAc-PP-Und
Mass and charge balanced.
Compounds:
- UDP (MNXM1102128; chebi:58223), C9H11N2O12P2, charge -3, SMILES O=C1C=CN([C@@H]2O[C@H](COP(=O)([O-])OP(=O)([O-])[O-])[C@@H](O)[C@H]2O)C(=O)N1
- alpha-D-Gal-(1->3)-beta-D-Gal-(1->3)-alpha-D-GalNAc-diphospho-ditrans,octacis-undecaprenol (MNXM1132625; metacycM:CPD-23897), C75H123NO22P2, charge -2, SMILES CC(=O)N[C@H]1[C@@H](OP(=O)([O-])OP(=O)([O-])OC/C=C(/C)CC/C=C(/C)CC/C=C(/C)CC/C=C(/C)CC/C=C(/C)CC/C=C(/C)CC/C=C(/C)CC/C=C(/C)CC/C=C(\C)CC/C=C(\C)CCC=C(C)C)O[C@H](CO)[C@H](O)[C@@H]1O[C@@H]1O[C@H](CO)[C@H](O)[C@H](O[C@H]2O[C@H](CO)[C@H](O)[C@H](O)[C@H]2O)[C@H]1O
- H(+) (MNXM1; mnx:PROTON), H, charge 1, SMILES [H+]
- UDP-alpha-D-galactose (MNXM1104754; chebi:66914), C15H22N2O17P2, charge -2, SMILES O=C1C=CN([C@@H]2O[C@H](COP(=O)([O-])OP(=O)([O-])O[C@H]3O[C@H](CO)[C@H](O)[C@H](O)[C@H]3O)[C@@H](O)[C@H]2O)C(=O)N1
- beta-D-Gal-(1->3)-alpha-D-GalNAc-PP-Und (MNXM148965; metacycM:CPD-16883), C69H113NO17P2, charge -2, SMILES CC(=O)N[C@H]1[C@@H](OP(=O)([O-])OP(=O)([O-])OC/C=C(/C)CC/C=C(/C)CC/C=C(/C)CC/C=C(/C)CC/C=C(/C)CC/C=C(/C)CC/C=C(/C)CC/C=C(/C)CC/C=C(\C)CC/C=C(\C)CCC=C(C)C)O[C@H](CO)[C@H](O)[C@@H]1O[C@@H]1O[C@H](CO)[C@H](O)[C@H](O)[C@H]1O
EC numbers: 2.4.1

The same reaction in each source database:
- MetaCyc RXN-21942: UDP-alpha-D-galactose + beta-D-Gal-(1->3)-alpha-D-GalNAc-PP-Und => UDP + alpha-D-Gal-(1->3)-beta-D-Gal-(1->3)-alpha-D-GalNAc-diphospho-ditrans,octacis-undecaprenol + H+
